Organism: Homo sapiens

Subunits
Calcium signal-modulating cyclophilin ligand (CAMLG, UniProt P49069). Likely involved in the mobilization of calcium as a result of the TCR/CD3 complex interaction. Binds to cyclophilin B
Tyrosine-protein kinase Lck (LCK, UniProt P06239), EC 2.7.10.2. Tyrosine kinase that plays an essential role for the selection and maturation of developing T-cell in the thymus and in mature T-cell function. Is constitutively associated with the cytoplasmic portions of the CD4 and CD8 surface receptors and plays a key role in T-cell antigen receptor(TCR)-linked signal transduction pathways. Association of the TCR with a peptide antigen-bound MHC complex facilitates the interaction of CD4 and CD8 with MHC class II and class I molecules, respectively, and thereby recruits the associated LCK to the vicinity of the TCR/CD3 complex. LCK then phosphorylates tyrosines residues within the immunoreceptor tyrosines-based activation motifs (ITAMs) in the cytoplasmic tails of the TCRgamma chains and CD3 subunits, initiating the TCR/CD3 signaling pathway. In addition, contributes to signaling by other receptor molecules. Associates directly with the cytoplasmic tail of CD2, and upon engagement of the CD2 molecule, LCK undergoes hyperphosphorylation and activation. Also plays a role in the IL2 receptor-linked signaling pathway that controls T-cell proliferative response. Binding of IL2 to its receptor results in increased activity of LCK. Is expressed at all stages of thymocyte development and is required for the regulation of maturation events that are governed by both pre-TCR and mature alpha beta TCR

Enzyme or complex: p56(LCK)-CAML complex